Pathway: phosphatidylethanolamine biosynthesis
Organism: Chlamydia trachomatis serovar L2 (strain ATCC VR-902B / DSM 19102 / 434/Bu)

Class: Phospholipid metabolism

Sub-pathway: phosphatidylethanolamine from CDP-diacylglycerol
Step 2 of 2: Phosphatidylserine decarboxylase proenzyme, gene psd (CTL0068), UniProt B0B8S5, EC 4.1.1.65
  a 1,2-diacyl-sn-glycero-3-phospho-L-serine + H(+) = a 1,2-diacyl-sn-glycero-3-phosphoethanolamine + CO2 [RHEA:20828]
  Cofactors: pyruvate
  Location: Cell membrane; Peripheral membrane protein
  Function: Catalyzes the formation of phosphatidylethanolamine (PtdEtn) from phosphatidylserine (PtdSer).
  Evidence for the pathway: by sequence model
